MNXR118036: reaction in the MetaNetX namespace

Reaction: hnu (MNXM517) + a retinochrome (MNXM97285) = a metaretinochrome (MNXM97284)
Not balanced or not checked.
Compounds:
- hnu (MNXM517; chebi:30212)
- a retinochrome (MNXM97285; metacycM:Retinochromes)
- a metaretinochrome (MNXM97284; metacycM:Metaretinochromes)

The same reaction in each source database:
- MetaCyc RXN-13349: a retinochrome + hν => a metaretinochrome
